Organism: Homo sapiens
Source: DisGeNet, disease

Members (99):
- ABAT, ABCC2, ACAT1, ACHE, ADORA2A, ADRA1B, AGT, ALAD, ALPL, APEX1, APOE, ATP7A, BCHE, BDNF, CAT, CCK, CDKL5, CHAT, CHRM1, CHRNA3, CHRNA4, CHRNA5, CHRNA7, CHRNB4, CLU, CNNM2, CNR1, CRH, CYP11A1, DRD1, DRD2, DRD3, FAAH, FGF2, FOS, FOXG1, GABRA5, GAD2, GAMT, GHRL, GNB3, GRIK1, HCN1, HTR1A, HTR1B, IDH2, IFNB1, IL1B, IL6, IMPA1
- INS, KCNA2, KCNJ11, KCNQ2, LEP, LETM1, MECP2, MIB1, MPDZ, MT3, NGF, NGFR, NOS1, NOS2, NPY, NRP2, OPRK1, OPRM1, OXT, PAM, PDYN, PIGM, PLPPR1, PNKP, POLG, POMC, PRKCD, PTGS2, PVALB, RBFOX1, REST, SIGMAR1, SLC12A5, SLC17A7, SLC1A1, SLC2A1, SLC30A1, SLC6A1, SLC6A2, SLC8A1, SLC8A3, SOD2, SST, SSTR2, SYN2, TCF4, TRH, TSC1, TSC2

Category: Olfactory seizure